Pathway figure: Regulatory mechanisms of adipocyte thermogenesis and beige adipocyte biogenesis
Paper: Nanomedicine novel strategies: deciphering the EV-metabolic axis as a natural nanocarrier network in lung cancer progression and cachexia. Xinxin Zhao, et al. J Nanobiotechnology. 2026;24(NA). PMC13200484, F5
Candidate Homo sapiens genes, from OCR of the figure and alias matching: ATF2, PRDM16, UCP1, PDE3B, COMP, FABP4, NLRP3

Caption: Regulatory mechanisms of adipocyte thermogenesis and beige adipocyte biogenesis. This schematic depicts the multi-layered regulatory network governing adaptive thermogenesis, integrating extracellular stimuli and intracellular signaling cascades to drive lipid droplet dynamics and mitochondrial heat production. Extracellular signals (e.g., ACTH, NE, secretin, IGF-1) bind to cell surface receptors, activating intracellular pathways (cAMP/PKA, p38 MAPK, ERK1/2, PKA, PKC, etc.) that converge on LD dynamics. Key lipolytic enzymes—including HSL, ATGL, and MGL—are regulated by cofactors (e.g., CGI-58, PLIN1) to hydrolyze stored triglycerides, releasing FFAs. These FFAs fuel mitochondrial thermogenesis via UCP1-mediated proton leak, dissipating energy as heat. Concurrently, transcriptional regulation in the nucleus (driven by PGC-1α, PPARγ, PRDM16, and other co-activators/receptors) coordinates the expression of key genes for mitochondrial biogenesis, brown/beige adipocyte identity, and thermogenic capacity (e.g., UCP1, CIDEA, PRDM16). The diagram further highlights the structural transition of white to beige adipocytes, underscoring the coordinated control of lipid metabolism and energy dissipation at both cellular and molecular levels. ACTH, Adrenocorticotropic Hormone; NE, Norepinephrine; IGF-1, Insulin-like Growth Factor 1; PKC, Protein Kinase C; ATGL, Adipose Triglyceride Lipase; MGL, Monoacylglycerol Lipase; CGI-58, Comparative Gene Identification-58; PLIN1, Perilipin 1; FFAs, Free Fatty Acids; CIDEA, Cell Death Inducing DFFA Like Effector A; PRDM16, PR/SET Domain 16
